NCF4 (neutrophil cytosolic factor 4, 40kDa)
Signalling relations curated in SPIKE. Organism: Homo sapiens.

Upstream: SPI1 regulates (effect not stated) NCF4 by transcription regulation [Li 2002, PMID 12036891]
Interacts with: CYBA [PMID 17803994]; NCF2 (Y2H) [PMID 11483497, 17145710]